Organism: Desulfovibrio desulfuricans (strain ATCC 27774 / DSM 6949 / MB)

Sub-pathway: chorismate from D-erythrose 4-phosphate and phosphoenolpyruvate
Step 7 of 7: Chorismate synthase, gene aroC (Ddes_2288), UniProt B8J4Q3, EC 4.2.3.5
  5-O-(1-carboxyvinyl)-3-phosphoshikimate = chorismate + phosphate [RHEA:21020]
  Cofactors: FMNH2
  Evidence for the pathway: by sequence model

Pathway: chorismate biosynthesis (metabolic intermediate biosynthesis) in Desulfovibrio desulfuricans (strain ATCC 27774 / DSM 6949 / MB).
